# Glp2r
Organism: Rattus norvegicus
Protein name: Glucagon-like peptide 2 receptor

Ligands in cell-cell communication lists:
- Gcg (Pro-glucagon): listed by ConnectomeDB2025; PMID 11738243, 9990065